Ortholog: bidirectional [NiFe] hydrogenase diaphorase subunit
KEGG ortholog K05588
Symbol: hoxU
EC: 7.1.1.2

## Reactions catalysed
* Ubiquinone + NADH + H+ + 4 H+ <=> Ubiquinol + NAD+ + 4 H+ (R11945)

## Pathways
* Oxidative phosphorylation (map00190)
* Metabolic pathways (map01100)

## Functional classification
* Enzymes > 1. Oxidoreductases > 1.6  Acting on NADH or NADPH > 1.6.5  With a quinone or similar compound as acceptor > 1.6.5.3  NADH:ubiquinone reductase (H+-translocating)

## Genes in model organisms
* Synechocystis sp. PCC 6803: hoxU

## Cross-references
* COG:
* GO:
